Relations of Homo sapiens OSBP2 in Comparative Toxicogenomics Database, through Pathway Commons
Gene-to-gene relations here were derived automatically, often by joining two papers through a shared chemical. They need not mean that one gene acts on the other.

OSBP2 has its expression controlled by NOG [PMID 27188386]; TGFB1 [PMID 30165855].
OSBP2 is affected by 17beta-estradiol [PMID 15223131, 30165855]; 2,3,7,8-tetrachlorodibenzodioxine [PMID 29704546, 32109520]; 5-aza-2'-deoxycytidine [PMID 23300844]; 8-Br-cAMP [PMID 22079614]; CH-223191 [PMID 29704546]; N(alpha)-methyl-L-tryptophan [PMID 31054353]; O-methyleugenol [PMID 32234424]; S-(1,2-dichlorovinyl)-L-cysteine [PMID 35811015]; Selenium [PMID 19244175]; aflatoxin B1 [PMID 30157460, 32234424]; amiodarone [PMID 19774075]; ammonium hexachloroplatinate [PMID 19527780]; aristolochic acid A [PMID 33212167]; benzo[a]pyrene [PMID 21871943, 27901495]; benzo[a]pyrene diol epoxide I [PMID 19150397]; benzo[e]pyrene [PMID 30157460]; bis(2-ethylhexyl) phthalate [PMID 31163220]; bisphenol A [PMID 15223131, 25181051, 31601247, 32156529, 34947998]; cannabidiol [PMID 33244087]; cisplatin [PMID 23300844, 27392435]; dorsomorphin [PMID 27188386]; doxorubicin [PMID 29803840]; fulvestrant [PMID 31601247]; hexamethylene diisocyanate [PMID 19527780]; hydroquinone O-beta-D-glucopyranoside [PMID 17103032].
OSBP2 is affected by kojic acid [PMID 16595896]; lipopolysaccharide [PMID 35811015]; methapyrilene [PMID 30157460]; paracetamol [PMID 22230336, 26690555, 29067470, 33387578]; silicon dioxide [PMID 25895662]; sodium arsenite [PMID 28589171, 34032870, 36209798]; sulforaphane [PMID 31838189]; trichostatin A [PMID 24935251]; trimellitic anhydride [PMID 19527780]; tris(2-butoxyethyl) phosphate [PMID 29024780]; valproic acid [PMID 23179753, 26272509, 27188386].